MNXR119216: reaction in the MetaNetX namespace

Reaction: an E. coli osmoregulated periplasmic glucan (OPG) + a phosphatidylethanolamine = an E. coli osmoregulated periplasmic glucan with phosphotidylethanolamine substituent + a 1,2-diacyl-sn-glycerol
Mass and charge balanced.
Compounds:
- an E. coli osmoregulated periplasmic glucan (OPG) (MNXM148913; metacycM:CPD-16398), C24H40O21*2, charge 0, SMILES [*]O[C@@H]1O[C@H](CO)[C@@H](O)[C@H](O)[C@H]1O[C@@H]1O[C@H](CO[C@@H]2O[C@H](CO)[C@@H](O)[C@H](O)[C@H]2O)[C@@H](O)[C@H](O)[C@H]1O[C@@H]1O[C@H](CO)[C@@H](O)[C@H](O)[C@H]1O[*]
- a phosphatidylethanolamine (MNXM734020; metacycM:L-1-PHOSPHATIDYL-ETHANOLAMINE), C7H12NO8P*2, charge 0, SMILES [*]C(=O)OC[C@H](COP(=O)([O-])OCC[NH3+])OC([*])=O
- an E. coli osmoregulated periplasmic glucan with phosphotidylethanolamine substituent (MNXM148914; metacycM:CPD-16401), C26H46NO24P*2, charge 0, SMILES [*]O[C@@H]1O[C@H](CO)[C@@H](O)[C@H](O)[C@H]1O[C@@H]1O[C@H](CO[C@@H]2O[C@H](COP(=O)([O-])OCC[NH3+])[C@@H](O)[C@H](O)[C@H]2O)[C@@H](O)[C@H](O)[C@H]1O[C@@H]1O[C@H](CO)[C@@H](O)[C@H](O)[C@H]1O[*]
- a 1,2-diacyl-sn-glycerol (MNXM738562; metacycM:DIACYLGLYCEROL), C5H6O5*2, charge 0, SMILES [*]C(=O)OC[C@H](CO)OC([*])=O

The same reaction in each source database:
- MetaCyc RXN-15210: an E. coli osmoregulated periplasmic glucan (OPG) + a phosphatidylethanolamine => an E. coli osmoregulated periplasmic glucan with phosphotidylethanolamine substituent + a 1,2-diacyl-sn-glycerol
